PLIN3
Type: protein
Organism: Homo sapiens
Identifier: O60664
Protein name: Perilipin-3

Curated causal relations that act on it:
1. RAB9A (Ras-related protein Rab-9A) up-regulates the activity of PLIN3.
  Evidence (PMID 18195106): Rab9-dependent transport from late endosomes to the Golgi requires the Rab9 effectors p40 (Diaz et al., 1997) and TIP47 (Diaz and Pfeffer, 1998), a protein that recognizes the cytoplasmic domains of the two types of MPRs and packages them into nascent transport vesicles (Carroll et al., 2001). MPR recycling also utilizes a TGN-localized coiled-coil protein named GCC185 that is also a Rab9 effector
2. CHKA (Choline kinase alpha) destabilizes PLIN3 by phosphorylation at Tyr251 (ERLRQHAyEHSLGKL).
  Evidence (PMID 34929314; Homo sapiens, glioblastoma cell): In addition, as a protein kinase, CHKα2 phosphorylates PLIN2 at Tyrosine 232 and PLIN3 at Tyrosine 251. Phosphorylated PLIN2 and PLIN3 are separated from lipid droplets and degraded by Hsc70-mediated autophagy, thereby promoting lipid droplet lipolysis, fatty acid oxidation and glioblastoma growth